# PRKD3
Type: protein
Organism: Homo sapiens
Identifier: O94806
Protein name: Serine/threonine-protein kinase D3

Curated causal relations that act on it:
- PKA (protein family: PRKACA, PRKACG, PRKACB) up-regulates the activity of PRKD3 by phosphorylation at Ser731 (ARIIGEKsFRRSVVG).
  Evidence (PMID 18692497): The results presented in this study indicate that during mitosis, PKD3 and PKD are phosphorylated at Ser(731) and Ser(744) within their activation loop by a mechanism that requires protein kinase C. Mitosis-associated PKD3 Ser(731) and PKD Ser(744) phosphorylation is related to the catalytic activation of these kinases as evidenced by in vivo phosphorylation of histone deacetylase 5, a substrate of PKD and PKD3.